# COQ6, putative N,N-dimethylaniline monooxygenase COQ6 (Saccharomyces cerevisiae S288c)

Lipid-related gene in the LIPID MAPS Proteome Database (LMP007210). Gene ID 853170. UniProt P53318.

Synonyms: -
Alternate names: putative N,N-dimethylaniline monooxygenase COQ6
EC Number: 1.14.13.-
Cofactor: Name=FAD; Xref=ChEBI:CHEBI:57692; Evidence={ECO:0000305};
Pathway: Cofactor biosynthesis; ubiquinone biosynthesis.
Similarity: Belongs to the UbiH/COQ6 family. {ECO:0000305}.
Subcellular Location: Mitochondrion inner membrane {ECO:0000269 PubMed:12721307}; Peripheral membrane protein {ECO:0000269 PubMed:12721307}; Matrix side {ECO:0000269 PubMed:12721307}.
KEGG pathways: Ubiquinone and other terpenoid-quinone biosynthesis
BioCyc pathways: ubiquinol-6 biosynthesis from 4-aminobenzoate
GO function: flavin adenine dinucleotide binding (IEA); N,N-dimethylaniline monooxygenase activity (ISA); oxidoreductase activity, acting on paired donors, with incorporation or reduction of molecular oxygen, NAD(P)H as one donor, and incorporation of one atom of oxygen (TAS)
GO process: ubiquinone biosynthetic process (IMP)
GO component: mitochondrial inner membrane (IDA)
Domains: Aromatic-ring hydroxylase-like; Monooxygenase, FAD-binding; Ubiquinone biosynthesis hydroxylase, UbiH/UbiF/UbiI/COQ6; Ubiquinone biosynthesis hydroxylase, UbiH/UbiF/VisC/COQ6, conserved site; Ubiquinone biosynthesis monooxygenase, COQ6-type